Relations of Homo sapiens KLHL3 in PhosphoSitePlus, through Pathway Commons

KLHL3 has its phosphorylation controlled by PRKACA [PMID 25313067, 26435498, 27727489, 27942049, 30718414]; PRKCA [PMID 25313067, 26435498, 27727489, 27942049, 30718414]; PRKCB [PMID 25313067, 26435498, 27727489, 27942049, 30718414].